Left side:
- ilicicolin B: CHEBI:146153; formula C23H32O3, charge 0; SMILES CC(C)=CCC/C(C)=C/CC/C(C)=C/Cc1c(O)cc(C)c(C=O)c1O
- FADH2 [FADH2(2−)]: CHEBI:58307; formula C27H33N9O15P2, charge -2; SMILES Cc1cc2c(cc1C)N(C[C@H](O)[C@H](O)[C@H](O)COP(=O)([O-])OP(=O)([O-])OC[C@H]1O[C@@H](n3cnc4c(N)ncnc43)[C@H](O)[C@@H]1O)c1[nH]c(=O)[nH]c(=O)c1N2
- chloride: CHEBI:17996; formula Cl, charge -1; SMILES [Cl-]
- O2 [dioxygen]: CHEBI:15379; formula O2, charge 0; SMILES O=O
Right side:
- ilicicolin A [ilicicolin A(1−)]: CHEBI:146154; formula C23H30ClO3, charge -1; SMILES CC(C)=CCC/C(C)=C/CC/C(C)=C/Cc1c([O-])c(Cl)c(C)c(C=O)c1O
- FAD [FAD(3−)]: CHEBI:57692; formula C27H30N9O15P2, charge -3; SMILES Cc1cc2nc3c(=O)[n-]c(=O)nc-3n(C[C@H](O)[C@H](O)[C@H](O)COP(=O)([O-])OP(=O)([O-])OC[C@H]3O[C@@H](n4cnc5c(N)ncnc54)[C@H](O)[C@@H]3O)c2cc1C
- H(+) [hydron]: CHEBI:15378; formula H, charge 1; SMILES [H+]
- 2 x H2O [water]: CHEBI:15377; formula H2O, charge 0; SMILES O
Reaction SMILES (left to right): CC(C)=CCC/C(C)=C/CC/C(C)=C/CC1=C(O)C(C=O)=C(C)C=C1O.CC1=CC2=C(C=C1C)N(C[C@H](O)[C@H](O)[C@H](O)COP(=O)([O-])OP(=O)([O-])OC[C@H]1O[C@@H](N3C=NC4=C3N=CN=C4N)[C@H](O)[C@@H]1O)C1=C(N2)C(=O)NC(=O)N1.[Cl-].O=O>>CC(C)=CCC/C(C)=C/CC/C(C)=C/CC1=C(O)C(C=O)=C(C)C(Cl)=C1[O-].CC1=CC2=C(C=C1C)N(C[C@H](O)[C@H](O)[C@H](O)COP(=O)([O-])OP(=O)([O-])OC[C@H]1O[C@@H](N3C=NC4=C3N=CN=C4N)[C@H](O)[C@@H]1O)C1=NC(=O)[N-]C(=O)C1=N2.[H]O[H].[H]O[H].[H+]
Status: approved, chemically balanced.

Enzymes curated in Swiss-Prot (1 proteins, 1 organisms):
- Acremonium egyptiacum (Oospora egyptiaca): ascD, Flavin-dependent halogenase ascD (A0A455R7M0; physiological direction left-to-right; experimental; PMID:30952781, PMID:35418536)

Literature: PMID:30952781

These participants make up RHEA:63084: ilicicolin B + FADH2 + chloride + O2 = ilicicolin A + FAD + 2 H2O + H(+)
